Organism: Homo sapiens

Causal relations, from stimulus to outcome:
- IL33 (Interleukin-33) [extracellular] up-regulates M2_polarization (phenotype) [extracellular].
  Evidence (PMID 36660926; Homo sapiens, M2 macrophage): IL-33 secreted by pericytes and CAFs promotes M2 polarization and induced MMP9 expression in M2 TAMs facilitating metastasis development via the IL-33-ST2-NF-κB-MMP9-laminin pathway in a mouse model of pancreatic cancer
- IL33 [extracellular] up-regulates the activity of IL1RL1 by binding.
  Evidence (PMID 16286016; Homo sapiens, Th2 cell): We report a member of the IL-1 family, IL-33, which mediates its biological effects via IL-1 receptor ST 2, activates NF-kappaB and MAP kinases, and drives production of T(H)2-associated cytokines from in vitro polarized T(H)2 cells. In vivo, IL-33 induces the expression of IL-4, IL-5, and IL-13 and leads to severe pathological changes in mucosal organs.The binding of IL-33 to cells that express ST2 results in the activation of NF-κB and MAP kinases. Administration of purified IL-33 either in vitro or in vivo leads to the production of TH2-associated cytokines.
- TNF (Tumor necrosis factor) [extracellular] up-regulates the activity of NfKb-p65/p50 (complex) [nuclear factor] (indirect).
  Evidence (PMID 8530143; Homo sapiens): Data from our laboratory demonstrate that the TNF signal transduction pathway-mediating NF-kappa B activation involves two phospholipases, a phosphatidylcholine-specific phospholipase C (PC-PLC) and an endosomal acidic sphingomyelinase (aSMase). The aSMase activation by TNF is secondary to the generation of 1,2-diacylglycerol (DAG) produced by a TNF-responsive PC-PLC. SMase and its product ceramide induce degradation of the NF-kappa B inhibitor I kappa B as well as NF-kappa B activation.
- IL1A (Interleukin-1 alpha) [extracellular] up-regulates the activity of IL1R1 [receptor] by binding.
  Evidence (PMID 9565970; Homo sapiens, brain cancer cell): Il-1ri is responsible for il-1 signaling
- IL1B (Interleukin-1 beta) [extracellular] up-regulates IL1R1 [receptor] by binding.
  Evidence (PMID 9625767; Homo sapiens, skin): Il-1 binding to its receptor triggers a cascade of signaling events, including activation of the stress-activated mitogen-activated protein (map) kinases, c-jun nh2-terminal kinase (jnk) and p38 map kinase, as well as transcription factor nuclear factor kappab (nf-kappab).
- IL6 (Interleukin-6) [extracellular] up-regulates IL6R [receptor] by binding.
  Evidence (PMID 15895091; Homo sapiens): We show that the augmentation of the il6 signal by recombinant il6 receptors (ril6r) delivery allows the functional recovery of phagocytes in a peritonitis mouse model.
- CXCL1 (Growth-regulated alpha protein) [extracellular] up-regulates Neutrophil_activation (phenotype) (indirect).
  Evidence (PMID 35022267; Homo sapiens, neutrophil): Chemotherapy-induced infiltration of neutrophils promotes pancreatic cancer metastasis via Gas6/AXL signalling axis. neutrophils are recruited to the metastatic liver via CXCL1 and 2 secretion by metastatic tumour cells. These neutrophils express growth arrest specific 6 (Gas6) which leads to AXL receptor activation on tumour cells enabling their regrowth.Taken together, these results show that the neutrophil attracting cytokines Cxcl1 and 2 are highly expressed in metastatic livers in response to gemcitabine withdrawal and this favours CXCR2-dependent recruitment of neutrophils at the hepatic metastatic site.
- CXCL1 [extracellular] up-regulates the activity of CXCR2 [receptor] by binding.
  Evidence (PMID 38309677; Homo sapiens): CXCL1 produces cellular chemotactic activity by binding to the CXC chemokine receptor 2 (CXCR2). In PC, this chemokine has been associated with a variety of carcinogenic mechanisms, including oncogene-induced senescence (OIS), angiogenesis, cancer metastasis, and immunosuppressive microenvironments
- CSF1 (Macrophage colony-stimulating factor 1) [extracellular] up-regulates M2_polarization (phenotype) [extracellular] (indirect).
  Evidence (PMID 33505964; Homo sapiens): Exosomes from tumor cells package assorted proteins and chemokines with immunomodulatory capability, including CSF-1, CCL2, and TGF-β, to promote M2-like characterization of TAMs
- CSF1 [extracellular] up-regulates the activity of CSF1R [receptor] by binding.
  Evidence (PMID 39416792; Homo sapiens, macrophage): CSF-1, derived from fibroblasts, tumor cells, etc., is produced in membrane-bound form, secreted glycoproteins and proteoglycans. Currently, CSF-1R is considered to be the sole receptor for CSF-1. These cells regulate macrophage growth, differentiation and function by secreting CSF1. Colony-stimulating factor receptor (CSF1R), a type I single-transmembrane protein, is ubiquitously expressed in myeloid cells such as monocytes, macrophages, neuroglia, and osteoblasts. CSF1R induces receptor homodimerization by binding to either CSF-1 or IL-34, followed by activation of receptor signaling and activation of extracellular pro-cell-survival kinase cascades, including PI3K, ERK1/2, and JNK
- CXCL8 (Interleukin-8) [extracellular] up-regulates Inflammation (phenotype) (indirect).
  Evidence (PMID 18231581; Homo sapiens): Induction and over-production of proinflammatory cytokines and chemokines, such as IL-6, IL-8, TNF-a and INF-c, were considered to be main mediators in the pathogenesis of SARS
- CCL2 (C-C motif chemokine 2) [extracellular] up-regulates M2_polarization (phenotype) [extracellular] (indirect).
  Evidence (PMID 33505964; Homo sapiens): Exosomes from tumor cells package assorted proteins and chemokines with immunomodulatory capability, including CSF-1, CCL2, and TGF-β, to promote M2-like characterization of TAMs
- HGF (Hepatocyte growth factor) [extracellular] up-regulates the activity of MET [receptor] by binding.
  Evidence (PMID 33905375; Homo sapiens, pancreatic cancer cell line): ICAF mediator Hgf promotes PDAC and CRC metastatic tumor growth. Hgf promotes tumor cell proliferation through Met receptor.
- LIF (Leukemia inhibitory factor) [extracellular] up-regulates LIFR [receptor] by binding.
  Evidence (PMID 24710148; Homo sapiens): The binding of lif to the lifr induces its heterodimerization with gp130. The formation of this complex results in the activation of the receptor-associated janus kinases (jaks), in the phosphorylation of receptor docking sites, and finally in the recruitment of src homology-2 (sh2) domain containing proteins such as stat3 (signal transducer and activator of transcription 3).
- LIF [extracellular] up-regulates IL6ST [receptor] by binding.
  Evidence (PMID 9143707; Homo sapiens): Stimulation of cells with the interleukin-6 family of cytokines triggers homo- or hetero-dimerization of gp130. The dimerization of gp130 leads to activation of associated cytoplasmic tyrosine kinases and subsequent modification of transcription factors.Some Of these biological activities of il-6 are also often exerted by other cytokines, i.e. Il-11, lif, osm, cntf, and ct-2
- IL11 (Interleukin-11) [extracellular] up-regulates the activity of IL6ST [receptor] by binding.
  Evidence (PMID 28232471; Homo sapiens): Because GP130 is known to interact with other ligand-receptor pairs, we measured the expression of additional GP130 signaling partners in both organoids and PSCs in trans-well cultures. Of the GP130 ligands found to be expressed in PSCs, Il6, Il11, and leukemia inhibitory factor (Lif) were the most highly up-regulated in trans-well cultures when compared with PSC monocultures (Fig. 3 C). Both IL-11 and LIF are reported to have roles in cancer progression
- IL10 (Interleukin-10) [extracellular] up-regulates the activity of IL10RA [receptor] by binding.
  Evidence (PMID 26260587; Homo sapiens, macrophage): IL10 is a classic anti-inflammatory cytokine and its molecular signalling pathway has been well characterized in macrophages and T lymphocytes. Secreted IL10 cytokine binds to the IL10 receptor 1 (IL10R1) on membrane surfaces, and IL10R1 dimerizes with IL10R2 to exert its downstream effects.
- AXL (Tyrosine-protein kinase receptor UFO) [extracellular] up-regulates the activity of Epithelial-mesenchymal_transition (phenotype) by binding.
  Evidence (PMID 35022267; Homo sapiens, neutrophil): Gas6 and its main receptor AXL are overexpressed in pancreatic cancer and their expression correlates with poor prognosis.Gas6/AXL signalling in cancer cells is associated with tumour cell proliferation, epithelial mesenchymal transition and metastases.
- AXL [extracellular] up-regulates Metastasis (phenotype) (indirect).
  Evidence (PMID 35022267; Homo sapiens): Gas6 and its main receptor AXL are overexpressed in pancreatic cancer and their expression correlates with poor prognosis.Gas6/AXL signalling in cancer cells is associated with tumour cell proliferation, epithelial mesenchymal transition and metastases.
- IL2 (Interleukin-2) [extracellular] up-regulates IL2RG [receptor] by binding.
  Evidence (PMID 16477002; Homo sapiens): Il-2 is a cytokine that functions as a growth factor and central regulator in the immune system and mediates its effects through ligand-induced hetero-trimerization of the receptor subunits il-2r alpha, il-2r beta, and gamma(c).
- IL2 [extracellular] up-regulates IL2RB [receptor] by binding.
  Evidence (PMID 16477002; Homo sapiens): Il-2 is a cytokine that functions as a growth factor and central regulator in the immune system and mediates its effects through ligand-induced hetero-trimerization of the receptor subunits il-2r alpha, il-2r beta, and gamma(c).
- GAS6 (Growth arrest-specific protein 6) [extracellular] up-regulates the activity of AXL [extracellular] by binding.
  Evidence (PMID 35022267; Homo sapiens, neutrophil): Chemotherapy-induced infiltration of neutrophils promotes pancreatic cancer metastasis via Gas6/AXL signalling axis. neutrophils are recruited to the metastatic liver via CXCL1 and 2 secretion by metastatic tumour cells. These neutrophils express growth arrest specific 6 (Gas6) which leads to AXL receptor activation on tumour cells enabling their regrowth.Taken together, these results show that the neutrophil attracting cytokines Cxcl1 and 2 are highly expressed in metastatic livers in response to gemcitabine withdrawal and this favours CXCR2-dependent recruitment of neutrophils at the hepatic metastatic site.
- IL34 (Interleukin-34) [extracellular] up-regulates the activity of CSF1R [receptor] by binding.
  Evidence (PMID 39416792; Homo sapiens, macrophage): CSF-1, derived from fibroblasts, tumor cells, etc., is produced in membrane-bound form, secreted glycoproteins and proteoglycans. Currently, CSF-1R is considered to be the sole receptor for CSF-1. These cells regulate macrophage growth, differentiation and function by secreting CSF1. Colony-stimulating factor receptor (CSF1R), a type I single-transmembrane protein, is ubiquitously expressed in myeloid cells such as monocytes, macrophages, neuroglia, and osteoblasts. CSF1R induces receptor homodimerization by binding to either CSF-1 or IL-34, followed by activation of receptor signaling and activation of extracellular pro-cell-survival kinase cascades, including PI3K, ERK1/2, and JNK
- M2_polarization (phenotype) [extracellular] increases the expression of IL10 [extracellular] (indirect).
  Evidence (PMID 22933625): P38 activation contributes to the macrophage phenotype switch in injured muscle, which could elevate production of IL-10 (63), creating positive feedback for the phenotype switch
- CXCL2 (C-X-C motif chemokine 2) up-regulates Neutrophil_activation (phenotype) (indirect).
  Evidence (PMID 35022267; Homo sapiens, neutrophil): Chemotherapy-induced infiltration of neutrophils promotes pancreatic cancer metastasis via Gas6/AXL signalling axis. neutrophils are recruited to the metastatic liver via CXCL1 and 2 secretion by metastatic tumour cells. These neutrophils express growth arrest specific 6 (Gas6) which leads to AXL receptor activation on tumour cells enabling their regrowth.Taken together, these results show that the neutrophil attracting cytokines Cxcl1 and 2 are highly expressed in metastatic livers in response to gemcitabine withdrawal and this favours CXCR2-dependent recruitment of neutrophils at the hepatic metastatic site.
- CXCL2 up-regulates the activity of CXCR2 [receptor] by binding.
  Evidence (PMID 38309677; Homo sapiens): CXCL2/3, also known as macrophage inflammatory protein-2α/2β (MIP-2α/MIP-2β), share the same receptor CXCR2 with CXCL1 and are able to activate neutrophils effectively
- CXCL3 (C-X-C motif chemokine 3) up-regulates the activity of CXCR2 [receptor] by binding.
  Evidence (PMID 38309677; Homo sapiens): CXCL2/3, also known as macrophage inflammatory protein-2α/2β (MIP-2α/MIP-2β), share the same receptor CXCR2 with CXCL1 and are able to activate neutrophils effectively
- CSF1R (Macrophage colony-stimulating factor 1 receptor) [receptor] up-regulates ERK1/2 (protein family) (indirect).
  Evidence (PMID 24890514; Homo sapiens): The Erk1/2 pathway has a central role in CSF-1R-regulated myeloid differentiation. CSF-1 induces early (peaking at ∼5 min) and persistent (starting at 1 h) waves of MEK/Erk1/2 phosphorylation
- MET (Hepatocyte growth factor receptor) [receptor] up-regulates Metastasis (phenotype) (indirect).
  Evidence (PMID 22035268; Homo sapiens, prostate cancer cell line): C-Met expression and activation appears to be one of the common mechanisms of resistance to other targeted therapies. Given these multiple roles of c-Met in prostate cancer, several c-Met inhibitors have been developed. Evidence to date suggests that aberrant activation of the HGF/c-Met axis in prostate cancer epithelial cells appears to be a relatively late event in tumor progression. C-Met expression increases in advanced stages of the disease, with the highest expression observed in bone metastases.
- MET [receptor] up-regulates Proliferation (phenotype) (indirect).
  Evidence (PMID 33905375; Homo sapiens, pancreatic cancer cell line): ICAF mediator Hgf promotes PDAC and CRC metastatic tumor growth. Hgf promotes tumor cell proliferation through Met receptor.
- IL6R (Interleukin-6 receptor subunit alpha) [receptor] up-regulates IL6ST [receptor] by binding.
  Evidence (PMID 11238858; Homo sapiens, lymphoma cell): Part of the receptor for interleukin 6. Binds to il6 with low affinity, but does not transduce a signal. Signal activation necessitate an association with il6st. Activation may lead to the regulation of the immune response, acute-phase reactions and hematopoiesis.
- IL1R1 (Interleukin-1 receptor type 1) [receptor] up-regulates the activity of NfKb-p65/p50 (complex) [nuclear factor] (indirect).
  Evidence (PMID 9625767; Homo sapiens): Il-1 binding to its receptor triggers a cascade of signaling events, including activation of the stress-activated mitogen-activated protein (map) kinases, c-jun nh2-terminal kinase (jnk) and p38 map kinase, as well as transcription factor nuclear factor kappab (nf-kappab)
- IL2RB (Interleukin-2 receptor subunit beta) [receptor] up-regulates JAK1 by binding.
  Evidence (PMID 24737791; Homo sapiens, T-lymphocyte, leukemia cell, lymphoma cell): In lymphocytes, binding of il-15 to the il-2/15rbg heterodimer induces jak1 activation that subsequently phosphorylates stat3 via the b-chain and jak3/stat5 activation via its g-chain
- IL2RG (Cytokine receptor common subunit gamma) [receptor] up-regulates JAK3 by binding.
  Evidence (PMID 18445337; Homo sapiens, B-lymphocyte): Jak3 is associated with the ?c20,21. Cytokine binding mediates the trans-phosphorylation of receptor associated jak kinases, which in turn phosphorylate tyrosine residues on the receptors themselves. The receptor phosphotyrosines serve as docking sites for sh2 domain proteins including the stat family of transcription factors which are activated by jak-mediated phosphorylation.
- IL6ST (Interleukin-6 receptor subunit beta) [receptor] up-regulates JAK1.
  Evidence (PMID 23663276; Homo sapiens, muscle, skeletal muscle): Il-6 family members typically signal through the common gp130 receptor, with the janus kinase/signal transducer and activator of transcription (jak/stat) pathway being the major intracellular mediator of their effects.
- LIFR (Leukemia inhibitory factor receptor) [receptor] up-regulates IL6ST [receptor] by binding.
  Evidence (PMID 24710148; Homo sapiens): The binding of lif to the lifr induces its heterodimerization with gp130. The formation of this complex results in the activation of the receptor-associated janus kinases (jaks), in the phosphorylation of receptor docking sites, and finally in the recruitment of src homology-2 (sh2) domain containing proteins such as stat3 (signal transducer and activator of transcription 3).
- IL10RA (Interleukin-10 receptor subunit alpha) [receptor] up-regulates the activity of JAK1.
  Evidence (PMID 26260587; Homo sapiens, macrophage): IL10R2 recruits cytoplasmic protein Jak1 followed by phosphorylation of tyrosine at position 705 in the STAT3 (705Y-STAT3) molecule. Phosphorylated STAT3 forms a homodimer, which is then translocated to the nucleus to facilitate transcriptional regulation of target genes.
- IL1RL1 (Interleukin-1 receptor-like 1) up-regulates the activity of MAP3K7 by binding.
  Evidence (PMID 35238669; Homo sapiens): The activated heterodimer complex recruits downstream signaling components, including myeloid differentiation primary response protein 88 (MyD88), IL-1 receptor (IL-1R)–associated kinase, tumor necrosis factor (TNF) receptor–associated factor 6 (TRAF6), and transforming growth factor (TGF)-β–activated kinase 1 (TAK1) complex, resulting in TAK1 activation. TAK1 subsequently activates downstream kinases inhibitor of nuclear factor kappa-B kinase subunit alpha (IKKα) and IKKβ, which phosphorylate nuclear factor kappa-light-chain-enhancer of activated B cells (NF-κB) inhibitor (IκB) proteins. These events ultimately lead to activation of the transcription factor NF-κB and induction of downstream effector genes
- IL1RL1 up-regulates the activity of IL1RAP [receptor] by binding.
  Evidence (PMID 35238669; Homo sapiens): The initial step in IL-33 signal transduction is ligand-induced conformational changes in IL-33R, which facilitate recruitment of interleukin-1 receptor accessory protein (IL-1RAP).
- Neutrophil_activation (phenotype) up-regulates GAS6 [extracellular] (indirect).
  Evidence (PMID 35022267; Homo sapiens, neutrophil): Chemotherapy-induced infiltration of neutrophils promotes pancreatic cancer metastasis via Gas6/AXL signalling axis. neutrophils are recruited to the metastatic liver via CXCL1 and 2 secretion by metastatic tumour cells. These neutrophils express growth arrest specific 6 (Gas6) which leads to AXL receptor activation on tumour cells enabling their regrowth.Taken together, these results show that the neutrophil attracting cytokines Cxcl1 and 2 are highly expressed in metastatic livers in response to gemcitabine withdrawal and this favours CXCR2-dependent recruitment of neutrophils at the hepatic metastatic site.
- NfKb-p65/p50 (complex: NFKB1, RELA) [nuclear factor] increases the expression of IL6 [extracellular] by transcriptional regulation (indirect).
  Evidence (PMID 20219869; Homo sapiens, skeletal muscle): Once in the nucleus, NF-kB can induce the transcription of iNOS, TNF-alpha, and IL-1, which may then promote further NF-kB activation, as well as elevate the expression of other inflammatory mediators such as CCL2 and IL-6.
- NfKb-p65/p50 (complex) [nuclear factor] increases the expression of IL1B [extracellular] by transcriptional regulation (indirect).
  Evidence (PMID 20219869; Homo sapiens, skeletal muscle): Once in the nucleus, NF-kB can induce the transcription of iNOS, TNF-alpha, and IL-1, which may then promote further NF-kB activation, as well as elevate the expression of other inflammatory mediators such as CCL2 and IL-6.
- NfKb-p65/p50 (complex) [nuclear factor] increases the expression of TNF [extracellular] by transcriptional regulation (indirect).
  Evidence (PMID 20219869; Homo sapiens, skeletal muscle): Once in the nucleus, NF-kB can induce the transcription of iNOS, TNF-alpha, and IL-1, which may then promote further NF-kB activation, as well as elevate the expression of other inflammatory mediators such as CCL2 and IL-6.
- NfKb-p65/p50 (complex) [nuclear factor] increases the expression of CXCL8 [extracellular] by transcriptional regulation (indirect).
  Evidence (PMID 19185596; Homo sapiens): S protein is a ligand for human TLR2. S protein utilizes toll-like receptor 2(TLR 2) to increase IL-8 production.Our results show that SARS S protein in a soluble form increased IL-8 production through hTLR2 ligand interaction. we have provided evidence that S protein induces IL-8 in PBMC in vitro and in THP-1 cells. The ability of S protein to increase IL-8 mRNA was mediated by activation of NF-κB possibly via TLR2 ligand and could be inhibited by the NF-κB inhibitor TPCK. The ability to detect elevated NF-κB transcription factor activity in the nucleus in response to S protein suggests that this most likely occurs by the mechanism of induction. Moreover increased secretion of IL-8 and IL-6 cytokines indicated that levels of proinflammatory mediators could be enhanced by S protein interaction with monocyte macrophages and could stimulate NK, neutrophil and monocyte migration to the site of infection.
- NfKb-p65/p50 (complex) [nuclear factor] up-regulates Inflammation (phenotype) (indirect).
  Evidence (PMID 20457564; Homo sapiens): The nuclear factor NF-kappaB pathway has long been considered a prototypical proinflammatory signaling pathway, largely based on the role of NF-kappaB in the expression of proinflammatory genes including cytokines, chemokines, and adhesion molecules.
- IL1RAP (Interleukin-1 receptor accessory protein) [receptor] up-regulates IL1R1 [receptor] by binding.
  Evidence (PMID 12530978; Homo sapiens): Here we report that the soluble form of the il-1 receptor accessory protein (acp) increases the affinity of binding of human il-1alpha and il-1beta to the soluble human type ii il-1 receptor by approximately 100-fold,
- MAP3K7 (Mitogen-activated protein kinase kinase kinase 7) up-regulates the activity of NfKb-p65/p50 (complex) [nuclear factor] (indirect).
  Evidence (PMID 9480845; Homo sapiens): Overexpression of tak1 together with its activator protein, tak1 binding protein 1 (tab1), induced the nuclear translocation of nf-kappa b p50/p65 heterodimer accompanied by the degradation of i kappa b alpha and i kappa b beta, and the expression of kappa b-dependent reporter gene...[]...These Results suggest that tak1 induces nf-kappa b activation through a novel nik-independent signaling pathway
- JAK1 (Tyrosine-protein kinase JAK1) up-regulates the activity of STAT3 by phosphorylation at Tyr705 (DPGSAAPyLKTKFIC).
  Evidence (PMID 19723038; Homo sapiens): The activation of stat-3 is regulated by phosphorylation of tyrosine 705 by receptor and nonreceptor protein tyrosine kinases. These include epidermal growth factor receptor (egfr) kinase, src, janus-activated kinases (jak), and extracellular signal-regulated kinase (erk).
- JAK3 (Tyrosine-protein kinase JAK3) up-regulates STAT5A [nuclear factor] by phosphorylation at Tyr694 (LAKAVDGyVKPQIKQ).
  Evidence (PMID 18250158; Homo sapiens): For these assays, coexpression of wt jak3 with stat5a was found to result in tyrosine phosphorylation of stat5a (lane 2) mediated by jak3, since stat5a coexpressed with the kinase-inactive k855a mutant form of jak3 was not tyrosine phosphorylated.
- ERK1/2 (protein family: MAPK3, MAPK1) up-regulates Proliferation (phenotype) (indirect).
  Evidence (PMID 11602185; Homo sapiens, monocyte, skeletal muscle): The GM-CSF promoted cell survival and proliferation correlated with MEK-1 dependent ERK1/2, Elk-1 and CREB phosphorylation and Egr-1, c-Fos expression as well as with increased STAT-5, AP-1, c-Myb and NF-kappaB DNA-binding.
- STAT3 (Signal transducer and activator of transcription 3) up-regulates Epithelial-mesenchymal_transition (phenotype) (indirect).
  Evidence (PMID 26738736; Homo sapiens, fibroblast): Collectively, the activation of IL-6/STAT3 pathway contributed to the PSCs-induced EMT i
- STAT5A (Signal transducer and activator of transcription 5A) [nuclear factor] up-regulates Proliferation (phenotype) (indirect).
  Evidence (PMID 20535135; Homo sapiens, mast cell): Specifically, SCF-induced activation of JAK2 in human mast cells has been shown to activate STAT5 and STAT6. STAT5 contributes to mast cell homeostasis, by mediating proliferation, survival, and mediator release.

Genes: AXL, CCL2, CSF1, CSF1R, CXCL1, CXCL2, CXCL3, CXCL8, CXCR2, GAS6, HGF, IL10, IL10RA, IL11, IL1A, IL1B, IL1R1, IL1RAP, IL2, IL2RB, IL2RG, IL33, IL33R, IL34, IL6, IL6R, IL6ST, JAK1, JAK3, LIF, LIFR, MAP3K7, MAPK1, MAPK3, MET, NFKB1, RELA, STAT3, STAT5A, TNF

Pathway: iCAF signaling in PDAC
SIGNOR pathway: SIGNOR-IAIP

In contrast to myCAFs, a subpopulation of αSMA-low CAFs with high IL6 secretion was observed distant from tumour epithelium and from myCAFs [56]. This subpopulation was activated by paracrine signalling from tumour cells as demonstrated in a Transwell system (which allows paracrine interactions between organoids and PSCs but blocks direct contact between the two cell types). Single-cell transcriptome analysis revealed upregula- tion of cytokines (IL6, IL11, LIF) and chemokines (CXCL1, CXCL2) in this subpopulation and they were therefore termed inflammatory CAFs (iCAFs) (Figure 1). Gene set enrichment analysis identified upregulation of inflammatory signalling pathways such as IFNγ response, TNF/NFκB, IL2/STAT5, IL6/JAK/STAT3, and the complement pathway in iCAFs in human PDAC . Exploring the Biology of Cancer-Associated Fibroblasts in Pancreatic Cancer. Bryce AS, Dreyer SB, Froeling FEM, Chang DK. Cancers (Basel). 2022 Oct 28;14(21):5302. doi: 10.3390/cancers14215302. PMID: 3635872